Suramin
Gallus gallus, Comparative Toxicogenomics Database, MeSH D013498

Effects on cell and tissue processes:
- Suramin results in decreased positive regulation of angiogenesis, in Chorioallantoic Membrane (PMID 24839939)
